DMRTB1 (DMRT-like family B with proline-rich C-terminal, 1)
Signalling relations curated in SPIKE. Organism: Homo sapiens.

Interacts with: NCKIPSD (IP) [PMID 16189514, 16713569]; EYA2 (IP) [PMID 16189514, 16713569]; NIF3L1 (IP) [PMID 16189514, 16713569]; VASP (IP) [PMID 16189514, 16713569]; SORBS3 (Y2H) [PMID 16189514]; RBFOX2 (IP) [PMID 16189514, 16713569]; IL16 (IP) [PMID 16189514, 16713569]; PRMT2 (IP) [PMID 16189514, 16713569]; EWSR1 (IP) [PMID 16189514, 16713569]; RBFOX1 (Y2H) [PMID 16713569]